Ankrah2021 - Genome scale metabolic model of Drosophila gut microbe Lactobacillus plantarum (BioModels MODEL2002040006): Methionine metabolism
Organism: Lactiplantibacillus plantarum
5 reactions and 8 genes.

1. L-methionine-S-oxide reductase, EC 1.8.4.11
   L-Methionine Sulfoxide + Reduced thioredoxin -> H2O + L-Methionine + Oxidized thioredoxin  (cytoplasm)
   Genes: LpDm1_2703 or LpDm1_0084 or LpDm1_0230

2. Methionine adenosyltransferase, EC 2.5.1.6
   ATP + H2O + L-Methionine -> S-Adenosyl-L-methionine + Phosphate + Diphosphate  (cytoplasm)
   Genes: LbDm2_1266 or LpDm1_0140

3. METTA
   2-Oxoglutarate + H+ + L-Methionine <-> 4-Methylthio-2-oxobutanoate + L-Glutamate  (cytoplasm)
   Genes: non-geneassociatedreaction

4. S-adenosylhomocysteine nucleosidase, EC 3.2.2.9
   S-Adenosyl-L-homocysteine + H2O -> Adenine + S-Ribosyl-L-homocysteine  (cytoplasm)
   Genes: LpDm1_1490

5. S-ribosylhomocysteine cleavage enzyme, EC 4.4.1.21
   S-Ribosyl-L-homocysteine -> 4,5-dihydroxy-2,3-pentanedione + L-Homocysteine  (cytoplasm)
   Genes: LpDm1_1259